Curated chemical-gene interactions, Comparative Toxicogenomics Database (part 19 of 41)
Organism: Mus musculus

- Rimonabant inhibits the reaction [the compound results in increased secretion of LEP protein] (PMID 19030233)
- sodium arsenite promotes the reaction [the compound results in increased expression of LEP protein] (PMID 28593471, 29755549)
- SR 48692 affects the reaction [the compound results in increased expression of LEP protein] (PMID 37952698)
- [Streptozocin co-treated with the compound] results in decreased expression of LEP protein (PMID 32410268)
- Trichloroethylene inhibits the reaction [the compound affects the expression of LEP mRNA] (PMID 29669109)
- VGF protein affects the reaction [the compound results in increased expression of LEP mRNA] (PMID 12177191)
- LEPR gene mutant form results in increased susceptibility to the compound (PMID 35235096)
- [LEPR gene mutant form results in increased susceptibility to the compound] which results in increased abundance of Blood Glucose (PMID 35235096)
- [LEPR gene mutant form results in increased susceptibility to the compound] which results in increased abundance of Triglycerides (PMID 35235096)
- [LEPR gene mutant form results in increased susceptibility to the compound] which results in increased expression of STING1 mRNA (PMID 35235096)
- [LEPR gene mutant form results in increased susceptibility to the compound] which results in increased expression of STING1 protein (PMID 35235096)
- [LEPR gene mutant form results in increased susceptibility to the compound] which results in increased phosphorylation of RELA protein (PMID 35235096)
- LEPR protein affects the reaction [[the compound co-treated with bromodichloromethane] affects the localization of NCF2 protein] (PMID 23438451)
- LEPR protein promotes the reaction [the compound results in increased expression of SOCS3 mRNA] (PMID 22276206)
- LEPR protein results in decreased susceptibility to [the compound co-treated with bromodichloromethane] (PMID 23438451)
- Resveratrol inhibits the reaction [the compound results in increased expression of LEPR mRNA] (PMID 31881177)
- Resveratrol inhibits the reaction [the compound results in increased expression of LEPR protein] (PMID 31881177)
- [Streptozocin co-treated with the compound] results in increased expression of LEPR mRNA (PMID 29127188)
- NEIL1 affects the reaction [the compound results in increased expression of LGALS1 mRNA] (PMID 21285402)
- [the compound co-treated with Choline deficiency] results in increased expression of LGALS3BP mRNA (PMID 29246445)
- PANX1 gene mutant form inhibits the reaction [[the compound co-treated with Choline deficiency] results in increased expression of LGALS3BP mRNA] (PMID 29246445)
- [the compound co-treated with Cholesterol, Dietary] results in decreased expression of LGR6 protein (PMID 34601004)
- [the compound co-treated with Cholesterol, Dietary] results in increased expression of LGR6 mRNA (PMID 34601004)
- SR 48692 affects the reaction [the compound results in decreased expression of LHB protein] (PMID 37952698)
- [the compound co-treated with Choline deficiency] results in increased expression of LILRB4A mRNA (PMID 29246445)
- PANX1 gene mutant form inhibits the reaction [[the compound co-treated with Choline deficiency] results in increased expression of LILRB4A mRNA] (PMID 29246445)
- 3,4,3',4'-tetrachlorobiphenyl inhibits the reaction [the compound results in increased expression of LIMA1 mRNA] (PMID 19467301)
- 3,4,3',4'-tetrachlorobiphenyl inhibits the reaction [the compound results in increased expression of LIN7A mRNA] (PMID 19467301)
- Diethylhexyl Phthalate promotes the reaction [[Streptozocin co-treated with the compound] results in decreased expression of LIPC protein] (PMID 33484791)
- [Streptozocin co-treated with the compound] results in decreased expression of LIPC protein (PMID 33484791)
- [the compound co-treated with bisphenol S] affects the expression of LIPE mRNA (PMID 27241191)
- [the compound co-treated with Dietary Sucrose] promotes the reaction [[bisphenol A co-treated with Diethylhexyl Phthalate co-treated with Tetrachlorodibenzodioxin co-treated with 2,4,5,2',4',5'-hexachlorobiphenyl] results in increased expression of LIPE mRNA] (PMID 30722647)
- the compound results in decreased expression of and results in decreased phosphorylation of LIPE protein (PMID 36801214)
- [Dietary Sucrose co-treated with the compound] results in increased expression of LIPE mRNA (PMID 30722647)
- Diethylhexyl Phthalate promotes the reaction [the compound results in decreased expression of LIPE mRNA] (PMID 34303773)
- gingerenone A inhibits the reaction [the compound results in decreased phosphorylation of LIPE protein] (PMID 28556482)
- nuciferine inhibits the reaction [the compound results in decreased expression of LIPE mRNA] (PMID 38006352)
- nuciferine inhibits the reaction [the compound results in decreased expression of LIPE protein] (PMID 38006352)
- Plant Extracts inhibits the reaction [the compound results in decreased expression of LIPE mRNA] (PMID 20132043)
- Quercetin inhibits the reaction [the compound results in decreased expression of LIPE mRNA] (PMID 24025686)
- 3,4,3',4'-tetrachlorobiphenyl inhibits the reaction [the compound results in increased expression of LIPG mRNA] (PMID 19467301)
- [the compound co-treated with Choline deficiency] results in increased expression of LIPG mRNA (PMID 29246445)
- PANX1 gene mutant form inhibits the reaction [[the compound co-treated with Choline deficiency] results in increased expression of LIPG mRNA] (PMID 29246445)
- 3,4,3',4'-tetrachlorobiphenyl inhibits the reaction [the compound results in increased expression of LMBRD1 mRNA] (PMID 19467301)
- [the compound co-treated with Dietary Sucrose] results in increased expression of LMNA protein (PMID 39910959)
- Rimonabant inhibits the reaction [the compound results in increased expression of LMO1 mRNA] (PMID 19030233)
- Diethylhexyl Phthalate inhibits the reaction [[Streptozocin co-treated with the compound] results in decreased expression of LNCPINT mRNA] (PMID 33484791)
- [Streptozocin co-treated with the compound] results in decreased expression of LNCPINT mRNA (PMID 33484791)
- [the compound co-treated with Dietary Sucrose] results in increased expression of LPGAT1 mRNA (PMID 28433925)
- [the compound co-treated with Dietary Sucrose] results in decreased expression of LPIN1 mRNA (PMID 28433925)
- [1-Deoxynojirimycin co-treated with Polysaccharides] inhibits the reaction [[the compound co-treated with Streptozocin] results in decreased expression of LPL mRNA] (PMID 25446853)
- 5-chloro-1-(4-chlorobenzyl)-3-(phenylthio)indole-2-carboxylic acid promotes the reaction [the compound results in decreased expression of LPL mRNA] (PMID 12554792)
- Acrylamide promotes the reaction [the compound results in increased expression of LPL mRNA] (PMID 30409764)
- [the compound co-treated with Choline deficiency] results in increased expression of LPL mRNA (PMID 29246445)
- [the compound co-treated with Dietary Sugars] results in decreased expression of LPL mRNA (PMID 28611668)
- [the compound co-treated with Lovastatin] affects the expression of LPL mRNA (PMID 29852127)
- [the compound co-treated with Streptozocin] results in decreased expression of LPL mRNA (PMID 25446853)
- [Dietary Sucrose co-treated with the compound co-treated with bisphenol A co-treated with Diethylhexyl Phthalate co-treated with Tetrachlorodibenzodioxin co-treated with 2,4,5,2',4',5'-hexachlorobiphenyl] results in increased expression of LPL mRNA (PMID 30722647)
- [Dietary Sucrose co-treated with the compound] results in increased expression of LPL mRNA (PMID 30722647)
- INT 131 inhibits the reaction [[the compound co-treated with Dietary Sugars] results in decreased expression of LPL mRNA] (PMID 28611668)
- PANX1 gene mutant form inhibits the reaction [[the compound co-treated with Choline deficiency] results in increased expression of LPL mRNA] (PMID 29246445)
- [Streptozocin co-treated with the compound] results in increased expression of LPL mRNA (PMID 29127188)
- 3,4,3',4'-tetrachlorobiphenyl inhibits the reaction [the compound results in increased expression of LRIT2 mRNA] (PMID 19467301)
- torularhodin inhibits the reaction [the compound results in increased expression of LRP1 protein] (PMID 36234935)
- [the compound co-treated with Dietary Sucrose] results in increased expression of LRP3 mRNA (PMID 28433925)
- [the compound co-treated with Dietary Sucrose] results in increased expression of LRP4 mRNA (PMID 28433925)
- Rimonabant inhibits the reaction [the compound results in increased expression of LRRFIP1 mRNA] (PMID 19030233)
- [propiconazole affects the susceptibility to the compound] which affects the expression of LRTM2 mRNA (PMID 39718591)
- [the compound co-treated with Dietary Sucrose] results in decreased expression of LSM3 protein (PMID 39910959)
- [the compound co-treated with Dietary Sucrose] results in decreased expression of LSS mRNA (PMID 28433925)
- [the compound co-treated with Choline deficiency] results in increased expression of LY6A mRNA (PMID 29246445)
- PANX1 gene mutant form inhibits the reaction [[the compound co-treated with Choline deficiency] results in increased expression of LY6A mRNA] (PMID 29246445)
- [propiconazole affects the susceptibility to the compound] which affects the expression of LY6D mRNA (PMID 39718591)
- Resveratrol inhibits the reaction [the compound affects the expression of LY6D mRNA] (PMID 17086191)
- [Ethanol co-treated with the compound co-treated with 5-aminoisoquinolinone] results in decreased expression of LY6G mRNA (PMID 27984176)
- [Ethanol co-treated with the compound co-treated with N-(oxo-5,6-dihydrophenanthridin-2-yl)-N,N-dimethylacetamide hydrochloride] results in decreased expression of LY6G mRNA (PMID 27984176)
- [Ethanol co-treated with the compound co-treated with olaparib] results in decreased expression of LY6G mRNA (PMID 27984176)
- [the compound co-treated with Choline deficiency] results in increased expression of LY86 mRNA (PMID 29246445)
- PANX1 gene mutant form inhibits the reaction [[the compound co-treated with Choline deficiency] results in increased expression of LY86 mRNA] (PMID 29246445)
- [the compound co-treated with Choline deficiency] results in increased expression of LYZ1 mRNA (PMID 29246445)
- PANX1 gene mutant form inhibits the reaction [[the compound co-treated with Choline deficiency] results in increased expression of LYZ1 mRNA] (PMID 29246445)
- [the compound co-treated with Dietary Sucrose] results in decreased expression of LZIC protein (PMID 39910959)
- 3,4,3',4'-tetrachlorobiphenyl inhibits the reaction [the compound results in increased expression of MACO1 mRNA] (PMID 19467301)
- [the compound co-treated with Streptozocin] results in decreased expression of MAFA mRNA (PMID 33359794)
- ginsenoside Rh4 inhibits the reaction [[the compound co-treated with Streptozocin] results in decreased expression of MAFA mRNA] (PMID 33359794)
- [Streptozocin co-treated with the compound co-treated with Diethylhexyl Phthalate] results in increased expression of MAK mRNA (PMID 33484791)
- 3,4,3',4'-tetrachlorobiphenyl inhibits the reaction [the compound results in increased expression of MAN2A1 mRNA] (PMID 19467301)
- torularhodin inhibits the reaction [the compound results in increased expression of MANF protein] (PMID 36234935)
- 3,4,3',4'-tetrachlorobiphenyl inhibits the reaction [the compound results in increased expression of MAOB mRNA] (PMID 19467301)
- [sodium arsenite co-treated with the compound] results in increased expression of MAP1LC3A mRNA (PMID 30097599)
- [4-(4-fluorophenyl)sulfonyl-5-methylthio-2-phenyloxazole analog co-treated with the compound] results in increased expression of MAP1LC3B mRNA (PMID 29650965)
- Anticholesteremic Agents inhibits the reaction [[the compound co-treated with Dietary Sucrose] results in decreased expression of MAP1LC3B mRNA] (PMID 28275691)
- Anticholesteremic Agents inhibits the reaction [[the compound co-treated with Dietary Sucrose] results in decreased expression of MAP1LC3B protein modified form] (PMID 28275691)
- [the compound co-treated with Dietary Sucrose] results in decreased expression of MAP1LC3B mRNA (PMID 28275691)
- [the compound co-treated with Dietary Sucrose] results in decreased expression of MAP1LC3B protein modified form (PMID 28275691)
- [the compound co-treated with Particulate Matter] results in increased expression of MAP1LC3B mRNA (PMID 29176715)
- Escin promotes the reaction [the compound results in increased lipidation of MAP1LC3B protein] (PMID 36905866)
- NFE2L2 protein affects the reaction [Escin promotes the reaction [the compound results in increased lipidation of MAP1LC3B protein]] (PMID 36905866)
- obeticholic acid inhibits the reaction [the compound results in decreased expression of MAP1LC3B protein] (PMID 26655953)
- 3,4,3',4'-tetrachlorobiphenyl inhibits the reaction [the compound results in increased expression of MAP2K2 mRNA] (PMID 19467301)
- Sodium Selenite promotes the reaction [[Streptozocin co-treated with the compound] results in increased phosphorylation of MAP2K4 protein] (PMID 26522834)
- [Streptozocin co-treated with the compound] results in increased phosphorylation of MAP2K4 protein (PMID 26522834)
- 3,4,3',4'-tetrachlorobiphenyl inhibits the reaction [the compound results in increased expression of MAP2K6 mRNA] (PMID 19467301)
- carnosol inhibits the reaction [the compound results in increased expression of MAP3K5 protein] (PMID 34678374)
- Sodium Selenite promotes the reaction [[Streptozocin co-treated with the compound] results in increased phosphorylation of MAP3K5 protein] (PMID 26522834)
- [Streptozocin co-treated with the compound] results in increased phosphorylation of MAP3K5 protein (PMID 26522834)
- Acrylamide promotes the reaction [the compound results in increased phosphorylation of MAPK1 protein] (PMID 30409764)
- Diethylhexyl Phthalate inhibits the reaction [[Streptozocin co-treated with the compound] results in increased phosphorylation of MAPK1 protein] (PMID 33484791)
- Diethylhexyl Phthalate promotes the reaction [[Streptozocin co-treated with the compound co-treated with Dietary Sugars] results in decreased expression of and results in decreased phosphorylation of MAPK1 protein] (PMID 32303808)
- Diethylhexyl Phthalate promotes the reaction [[Streptozocin co-treated with the compound co-treated with Dietary Sugars] results in decreased phosphorylation of MAPK1 protein] (PMID 32303808)
- lac dye inhibits the reaction [the compound results in increased phosphorylation of MAPK1 protein] (PMID 36828244)
- naringin inhibits the reaction [the compound results in increased phosphorylation of MAPK1 protein] (PMID 22198281)
- [Streptozocin co-treated with the compound co-treated with Dietary Sugars] results in decreased expression of and results in decreased phosphorylation of MAPK1 protein (PMID 32303808)
- [Streptozocin co-treated with the compound co-treated with Dietary Sugars] results in decreased phosphorylation of MAPK1 protein (PMID 32303808)
- [Streptozocin co-treated with the compound] results in increased phosphorylation of MAPK1 protein (PMID 33484791)
- Diethylhexyl Phthalate inhibits the reaction [[Streptozocin co-treated with the compound] results in increased expression of MAPK10 mRNA] (PMID 33484791)
- naringin inhibits the reaction [the compound results in increased phosphorylation of MAPK10 protein] (PMID 22198281)
- [Streptozocin co-treated with the compound] results in increased expression of MAPK10 mRNA (PMID 33484791)
- [the compound co-treated with Streptozocin] results in increased expression of MAPK11 protein (PMID 34310909)
- 3,4,3',4'-tetrachlorobiphenyl inhibits the reaction [the compound results in increased expression of MAPK14 mRNA] (PMID 19467301)
- 3-N-1(spermine)-7, 24-dihydroxy-5-cholestane 24-sulfate affects the reaction [the compound affects the phosphorylation of MAPK14 protein] (PMID 28899902)
- Acrylamide promotes the reaction [the compound results in increased phosphorylation of MAPK3 protein] (PMID 30409764)
- Diethylhexyl Phthalate inhibits the reaction [[Streptozocin co-treated with the compound] results in increased phosphorylation of MAPK3 protein] (PMID 33484791)
- Diethylhexyl Phthalate promotes the reaction [[Streptozocin co-treated with the compound co-treated with Dietary Sugars] results in decreased phosphorylation of MAPK3 protein] (PMID 32303808)
- lac dye inhibits the reaction [the compound results in increased phosphorylation of MAPK3 protein] (PMID 36828244)
- naringin inhibits the reaction [the compound results in increased phosphorylation of MAPK3 protein] (PMID 22198281)
- [Streptozocin co-treated with the compound co-treated with Dietary Sugars] results in decreased phosphorylation of MAPK3 protein (PMID 32303808)
- [Streptozocin co-treated with the compound] results in increased phosphorylation of MAPK3 protein (PMID 33484791)
- alisol B inhibits the reaction [[the compound co-treated with Carbon Tetrachloride] results in increased phosphorylation of MAPK8 protein] (PMID 35745142)
- carnosol inhibits the reaction [the compound results in increased expression of MAPK8 protein modified form] (PMID 34678374)
- [the compound co-treated with Carbon Tetrachloride] results in increased phosphorylation of MAPK8 protein (PMID 35745142)
- Diethylhexyl Phthalate promotes the reaction [[Streptozocin co-treated with the compound] results in increased phosphorylation of MAPK8 protein] (PMID 33484791)
- MAPK8 protein affects the susceptibility to the compound (PMID 32780722)
- naringin inhibits the reaction [the compound results in increased phosphorylation of MAPK8 protein] (PMID 22198281)
- Sodium Selenite promotes the reaction [[Streptozocin co-treated with the compound] results in increased phosphorylation of MAPK8 protein] (PMID 26522834)
- [Streptozocin co-treated with the compound] results in increased phosphorylation of MAPK8 protein (PMID 26522834, 33484791)
- Tamoxifen inhibits the reaction [the compound results in increased phosphorylation of MAPK8 protein] (PMID 23038002)
- alisol B inhibits the reaction [[the compound co-treated with Carbon Tetrachloride] results in increased phosphorylation of MAPK9 protein] (PMID 35745142)
- carnosol inhibits the reaction [the compound results in increased expression of MAPK9 protein modified form] (PMID 34678374)
- [the compound co-treated with Carbon Tetrachloride] results in increased phosphorylation of MAPK9 protein (PMID 35745142)
- naringin inhibits the reaction [the compound results in increased phosphorylation of MAPK9 protein] (PMID 22198281)
- Sodium Selenite promotes the reaction [[Streptozocin co-treated with the compound] results in increased phosphorylation of MAPK9 protein] (PMID 26522834)
- [Streptozocin co-treated with the compound] results in increased phosphorylation of MAPK9 protein (PMID 26522834)
- Tamoxifen inhibits the reaction [the compound results in increased phosphorylation of MAPK9 protein] (PMID 23038002)
- 3,4,3',4'-tetrachlorobiphenyl inhibits the reaction [the compound results in increased expression of MARCHF2 mRNA] (PMID 19467301)
- 3,4,3',4'-tetrachlorobiphenyl inhibits the reaction [the compound results in increased expression of MARCHF5 mRNA] (PMID 19467301)
- Rimonabant inhibits the reaction [the compound results in increased expression of MARCHF6 mRNA] (PMID 19030233)
- 3,4,3',4'-tetrachlorobiphenyl inhibits the reaction [the compound results in increased expression of MARVELD1 mRNA] (PMID 19467301)
- 3,4,3',4'-tetrachlorobiphenyl inhibits the reaction [the compound results in increased expression of MASP1 mRNA] (PMID 19467301)
- 3,4,3',4'-tetrachlorobiphenyl inhibits the reaction [the compound results in increased expression of MAT1A mRNA] (PMID 19467301)
- [Streptozocin co-treated with the compound] affects the expression of MAT1A mRNA (PMID 29127188)
- [Streptozocin co-treated with the compound] results in decreased expression of MAT2A mRNA (PMID 29127188)
- 3,4,3',4'-tetrachlorobiphenyl inhibits the reaction [the compound results in increased expression of MBL2 mRNA] (PMID 19467301)
- Rimonabant inhibits the reaction [the compound results in increased expression of MBNL1 mRNA] (PMID 19030233)
- Rimonabant inhibits the reaction [the compound results in increased expression of MBNL2 mRNA] (PMID 19030233)
- Diethylhexyl Phthalate inhibits the reaction [[Streptozocin co-treated with the compound] results in increased expression of MCEMP1 mRNA] (PMID 33484791)
- [Streptozocin co-treated with the compound] results in increased expression of MCEMP1 mRNA (PMID 33484791)
- 3,4,3',4'-tetrachlorobiphenyl inhibits the reaction [the compound results in increased expression of MCM9 mRNA] (PMID 19467301)
- nuciferine inhibits the reaction [the compound results in decreased expression of MCOLN1 mRNA] (PMID 35755273)
- 7,14-dihydroxydocosa-4,8,10,12,16,19-hexaenoic acid inhibits the reaction [the compound results in increased expression of ME1 mRNA] (PMID 29414781)
- torularhodin inhibits the reaction [the compound results in increased expression of ME1 protein] (PMID 36234935)
- Trichloroethylene inhibits the reaction [the compound affects the expression of ME1 mRNA] (PMID 29669109)
- [the compound co-treated with Dietary Sucrose] results in increased expression of ME2 protein (PMID 39910959)
- [the compound co-treated with Dietary Sucrose] results in decreased expression of MECR protein (PMID 39910959)
- Cadmium promotes the reaction [the compound results in increased expression of MEF2C mRNA] (PMID 34875320)
- [Streptozocin co-treated with the compound co-treated with Diethylhexyl Phthalate] results in decreased expression of MEFV mRNA (PMID 33484791)
- the compound promotes the reaction [Cadmium results in decreased expression of MEIOC mRNA] (PMID 36084736)
- Diosgenin inhibits the reaction [the compound results in increased expression of MEST mRNA] (PMID 26408789)
- Rimonabant inhibits the reaction [the compound results in increased expression of MEST mRNA] (PMID 19030233)
- the compound results in decreased expression of and results in decreased secretion of METRNL protein (PMID 30213948)
- METRNL protein inhibits the reaction [the compound affects the localization of RELA protein] (PMID 30213948)
- METRNL protein inhibits the reaction [the compound results in decreased abundance of Acetyl Coenzyme A] (PMID 30213948)
- METRNL protein inhibits the reaction [the compound results in decreased abundance of Adenosine Triphosphate] (PMID 30213948)
- METRNL protein inhibits the reaction [the compound results in decreased expression of PPARD protein] (PMID 30213948)
- METRNL protein inhibits the reaction [the compound results in increased phosphorylation of NFKBIA protein] (PMID 30213948)
- METRNL protein inhibits the reaction [the compound results in increased secretion of TNF protein] (PMID 30213948)
- [Cadmium co-treated with the compound] results in increased expression of METTL14 mRNA (PMID 36084736)
- [Cadmium co-treated with the compound] results in increased expression of METTL14 protein (PMID 36084736)
- the compound promotes the reaction [Cadmium results in increased expression of METTL3 mRNA] (PMID 36084736)
- the compound promotes the reaction [Cadmium results in increased expression of METTL3 protein] (PMID 36084736)
- [the compound co-treated with Dietary Sucrose] results in decreased expression of MFAP2 protein (PMID 39910959)
- [the compound co-treated with Streptozocin] results in increased expression of MFF mRNA (PMID 33812996)
- [4-(4-fluorophenyl)sulfonyl-5-methylthio-2-phenyloxazole analog co-treated with the compound] results in increased expression of MFN1 mRNA (PMID 29650965)
- PTN protein affects the reaction [the compound results in decreased expression of MFN1 mRNA] (PMID 36566969)
- 4-(4-fluorophenyl)sulfonyl-5-methylthio-2-phenyloxazole analog inhibits the reaction [the compound results in decreased expression of MFN2 mRNA] (PMID 29650965)
- [caffeic acid phenethyl ester co-treated with the compound] results in decreased expression of MFN2 mRNA (PMID 28223344)
- carnosol inhibits the reaction [the compound results in decreased expression of MFN2 protein] (PMID 34678374)
- [the compound co-treated with Dietary Sucrose] results in increased expression of MFN2 mRNA (PMID 28433925)
- [the compound co-treated with Streptozocin] results in decreased expression of MFN2 mRNA (PMID 33812996)
- GW 4064 inhibits the reaction [[caffeic acid phenethyl ester co-treated with the compound] results in decreased expression of MFN2 mRNA] (PMID 28223344)
- [N-palmitoylsphingosine co-treated with the compound] results in increased expression of MFN2 mRNA (PMID 28223344)
- NUS1 protein inhibits the reaction [[the compound co-treated with Streptozocin] results in decreased expression of MFN2 mRNA] (PMID 33812996)
- ursodoxicoltaurine inhibits the reaction [[N-palmitoylsphingosine co-treated with the compound] results in increased expression of MFN2 mRNA] (PMID 28223344)
- 3,4,3',4'-tetrachlorobiphenyl inhibits the reaction [the compound results in increased expression of MFSD2 mRNA] (PMID 19467301)
- Quercetin inhibits the reaction [the compound results in decreased expression of MGL2 mRNA] (PMID 24465016)
- Chlorpyrifos inhibits the reaction [the compound results in increased activity of MGLL protein] (PMID 29935250)
- [the compound co-treated with Dietary Sucrose] results in increased expression of MGLL mRNA (PMID 28433925)
- [Streptozocin co-treated with the compound] results in increased expression of MGST2 mRNA (PMID 29127188)
- [Cadmium co-treated with the compound] results in increased expression of MHC mRNA (PMID 34875320)
- Cadmium promotes the reaction [the compound results in increased expression of MHC mRNA] (PMID 34875320)
- 3,4,3',4'-tetrachlorobiphenyl inhibits the reaction [the compound results in increased expression of MIA2 mRNA] (PMID 19467301)
- 3,4,3',4'-tetrachlorobiphenyl inhibits the reaction [the compound results in increased expression of MIA3 mRNA] (PMID 19467301)
- Metformin inhibits the reaction [[Streptozocin co-treated with the compound] results in decreased expression of MICU1 mRNA] (PMID 37337224)
- Metformin inhibits the reaction [[Streptozocin co-treated with the compound] results in decreased expression of MICU1 protein] (PMID 37337224)
- [Streptozocin co-treated with the compound] results in decreased expression of MICU1 mRNA (PMID 37337224)
- [Streptozocin co-treated with the compound] results in decreased expression of MICU1 protein (PMID 37337224)
- tianhuang inhibits the reaction [[Streptozocin co-treated with the compound] results in decreased expression of MICU1 mRNA] (PMID 37337224)
- tianhuang inhibits the reaction [[Streptozocin co-treated with the compound] results in decreased expression of MICU1 protein] (PMID 37337224)
- torularhodin inhibits the reaction [the compound results in decreased expression of MIF protein] (PMID 36234935)
- [Streptozocin co-treated with the compound] results in decreased expression of MIR10A mRNA (PMID 27292126)
- Rimonabant inhibits the reaction [the compound results in decreased expression of MIR16-2 mRNA] (PMID 19030233)
- Rimonabant inhibits the reaction [the compound results in increased expression of MIR466I mRNA] (PMID 30910812)
- Rimonabant inhibits the reaction [the compound results in increased expression of MIR466J mRNA] (PMID 30910812)
- SNHG14 affects the reaction [the compound results in increased expression of MIR497 mRNA] (PMID 37009739)
- Rimonabant inhibits the reaction [the compound results in increased expression of MIR762 mRNA] (PMID 30910812)
- 2,4-Dichlorophenoxyacetic Acid inhibits the reaction [[Sucrose co-treated with the compound] results in increased expression of MKI67 mRNA] (PMID 37516258)
- [Sucrose co-treated with the compound] results in increased expression of MKI67 mRNA (PMID 37516258)
- [Vinyl Chloride co-treated with the compound co-treated with Dietary Carbohydrates] results in increased expression of MKI67 protein (PMID 37061008)
- [the compound co-treated with Choline deficiency] results in increased expression of MLEC mRNA (PMID 29246445)
- PANX1 gene mutant form inhibits the reaction [[the compound co-treated with Choline deficiency] results in increased expression of MLEC mRNA] (PMID 29246445)
- [N-(oxo-5,6-dihydrophenanthridin-2-yl)-N,N-dimethylacetamide hydrochloride co-treated with the compound] results in increased expression of MLXIP mRNA (PMID 30165350)
- the compound promotes the reaction [Tetrachlorodibenzodioxin results in decreased expression of MLXIPL mRNA] (PMID 27713108)
- Tetrachlorodibenzodioxin inhibits the reaction [the compound results in increased expression of MLXIPL mRNA] (PMID 27713108)
- [Vinyl Chloride co-treated with the compound co-treated with Dietary Carbohydrates] results in increased expression of MLXIPL mRNA (PMID 37061008)
- 3,4,3',4'-tetrachlorobiphenyl inhibits the reaction [the compound results in increased expression of MMD mRNA] (PMID 19467301)
- Diethylhexyl Phthalate promotes the reaction [the compound results in increased expression of MMP12 mRNA] (PMID 34303773)
- [propiconazole affects the susceptibility to the compound] which affects the expression of MMP12 mRNA (PMID 39718591)
- Resveratrol inhibits the reaction [the compound results in increased expression of MMP13 mRNA] (PMID 31881177)
- Resveratrol inhibits the reaction [the compound results in increased expression of MMP13 protein] (PMID 31881177)

Compound: Dietary Fats (MeSH D004041)
